Tnfrsf14 (MGI:MGI:2675303)
Organism: Mus musculus
Type: Gene Ontology causal activity model

Annotated activities:
- Tnfrsf14 acts causally upstream of or within positive regulation of cytokine production involved in immune response [mutant phenotype: PMID 21236258]
- Tnfrsf14 acts causally upstream of or within defense response to Gram-positive bacterium [mutant phenotype: PMID 22801499]
- Tnfrsf14 acts causally upstream of or within defense response to Gram-negative bacterium [mutant phenotype: PMID 22801499]
- Tnfrsf14 acts causally upstream of or within positive regulation of T cell migration [mutant phenotype: PMID 21236258]
- Tnfrsf14 acts causally upstream of or within positive regulation of peptidyl-tyrosine phosphorylation [direct assay: PMID 15568026]
- Tnfrsf14 acts causally upstream of or within negative regulation of alpha-beta T cell proliferation [direct assay: PMID 15568026]
- Tnfrsf14 has protein binding; input Btla [physical interaction: PMID 15568026]
Other statements:
- Tnfrsf14 (located in external side of plasma membrane (part of B cell)) [direct assay: PMID 15568026]